# Dehydroepiandrosterone
KEGG compound C01227
Also called: 3beta-Hydroxyandrost-5-en-17-one; Dehydroisoandrosterone; DHA; DHEA

Properties
Formula: C19H28O2
Exact mass: 288.2089
Mol weight: 288.42

Reactions
Dehydroepiandrosterone + NAD+ <=> Androstenedione + NADH + H+ (R01837, EC 1.1.1.145, 5.3.3.1)
Dehydroepiandrosterone sulfate + H2O <=> Dehydroepiandrosterone + Sulfate (R03404, EC 3.1.6.2)
3'-Phosphoadenylyl sulfate + Dehydroepiandrosterone <=> Adenosine 3',5'-bisphosphate + Dehydroepiandrosterone sulfate (R03405, EC 2.8.2.2)
Androstenediol + NAD+ <=> Dehydroepiandrosterone + NADH + H+ (R03406, EC 1.1.1.51)
Androstenediol + NADP+ <=> Dehydroepiandrosterone + NADPH + H+ (R03407, EC 1.1.1.51)
Dehydroepiandrosterone + H+ + Oxygen + NADPH <=> 16alpha-Hydroxydehydroepiandrosterone + NADP+ + H2O (R03408, EC 1.14.14.1, 1.14.14.-)
17alpha-Hydroxypregnenolone + [Reduced NADPH---hemoprotein reductase] + Oxygen <=> Dehydroepiandrosterone + Acetate + [Oxidized NADPH---hemoprotein reductase] + H2O (R08517, EC 1.14.14.32)
Dehydroepiandrosterone + Oxygen + [Reduced NADPH---hemoprotein reductase] <=> 7alpha-Hydroxydehydroepiandrosterone + [Oxidized NADPH---hemoprotein reductase] + H2O (R08961, EC 1.14.14.23)
Dehydroepiandrosterone + NAD+ <=> 5-Androstene-3,17-dione + NADH + H+ (R09957, EC 1.1.1.51)

Pathways
Steroid hormone biosynthesis (map00140)
Steroid degradation (map00984)
Metabolic pathways (map01100)
Microbial metabolism in diverse environments (map01120)
Ovarian steroidogenesis (map04913)
Pathways in cancer (map05200)
Prostate cancer (map05215)

Modules
C19/C18-Steroid hormone biosynthesis, pregnenolone => androstenedione => estrone (M00110)
C19-Steroid hormone biosynthesis, pregnenolone => testosterone => dihydrotestosterone (M00976)

Networks
Nuclear receptor signaling (cancer) (nt06227)
Prostate cancer (nt06272)

Classification
Compounds with biological roles > Steroids > 19-Carbon atoms > Androstane derivatives
Compounds with biological roles > Hormones and transmitters > Steroid hormones > Androgens
Lipids > ST  Sterol lipids > ST02 Steroids > ST0202 C19 steroids (androgens) and derivatives

Comment
Same as: D08409

Cross-references
CAS: 53-43-0
PubChem: 4449
ChEBI: 28689
LIPIDMAPS: LMST02020021
PDB-CCD: AND[PDBj]
J-GLOBAL: J4.147E
